Pathway: polypeptide chain elongation
Organism: Kocuria rhizophila (strain ATCC 9341 / DSM 348 / NBRC 103217 / DC2201)

Class: Protein biosynthesis

Member: Elongation factor P, gene efp (KRH_13390), UniProt B2GI94
  Location: Cytoplasm
  Function: Involved in peptide bond synthesis. Stimulates efficient translation and peptide-bond synthesis on native or reconstituted 70S ribosomes in vitro. Probably functions indirectly by altering the affinity of the ribosome for aminoacyl-tRNA, thus increasing their reactivity as acceptors for peptidyl transferase.
  Evidence for the pathway: by sequence model
